# Epirubicin (INN)
KEGG drug D07901
Also called: Farmorubicin (TN)

## Properties
  Formula: C27H29NO11
  Exact mass: 543.1741
  Mol weight: 543.52
  Source: Streptomyces peucetius

## Efficacy
  Antibiotic, Antineoplastic, Topoisomerase II inhibitor

## Targets
  TOP2

## Class
  Antineoplastic
  DG01682  Anthracycline antineoplastic
  DG01529  Topoisomerase inhibitor
  DG01527  Topoisomerase II inhibitor

## Classification
  Anatomical Therapeutic Chemical (ATC) classification > L ANTINEOPLASTIC AND IMMUNOMODULATING AGENTS > L01 ANTINEOPLASTIC AGENTS > L01D CYTOTOXIC ANTIBIOTICS AND RELATED SUBSTANCES > L01DB Anthracyclines and related substances > L01DB03 Epirubicin
  Drug groups > Antineoplastic > DG01682  Anthracycline antineoplastic > DG00698  Epirubicin
  Drug groups > Antineoplastic > DG01529  Topoisomerase inhibitor > DG01527  Topoisomerase II inhibitor > DG00698  Epirubicin
  Target-based classification of drugs > Enzymes > Isomerases (EC5) > DNA topoisomerase > TOP2

## Comment
  Same as: C11230
  ATC code: L01DB03
  Chemical structure group: DG00698
  Product (DG00698): D02214<JP/US>

## Cross-references
  CAS: 56420-45-2
  PubChem: 96024597
  ChEBI: 47898
  PDB-CCD: DM6[PDBj]
  LigandBox: D07901
  NIKKAJI: J81.933F
